# N1a-N1b:*-C7a:C1b-C1b
KEGG reaction class RC00744 (atom-type changes at the reaction centre, the different atoms and the matched atoms)

Substrate-product pairs:
- Glycine / N-Benzyloxycarbonylglycine

Reactions:
- N-Benzyloxycarbonylglycine + H2O <=> Benzyl alcohol + CO2 + Glycine (R02551)
